MNXR152226: 2-oxo-hept-3-ene-1,7-dioate hydratase

Reaction: 2-Oxohept-3-ene-1,7-dioate + H2O = 2,4-Dihydroxyhept-2-enedioate
Not balanced or not checked.
EC numbers: 4.2.1.-

The same reaction in each source database:
- BiGG OHEDH (2-oxo-hept-3-ene-1,7-dioate hydratase): 2,4-Dihydroxyhept-2-enedioate = H2O H2O + 2-Oxohept-3-ene-1,7-dioate
